CEP162: pathway-derived functional interactions
Reactome functional interaction network. Organism: Homo sapiens.

CEP162 acts on [catalysis] RAB8A.
CEP162 is acted on by [activation] SEPTIN2.
CEP162 is functionally linked, without direction, to [same complex, shared input] AHI1, B9D1, B9D2, C2CD3, CC2D2A, CEP164, CEP83, CEP89, FBF1, MARK4, MKS1, NPHP1, NPHP4, RAB11A, RAB3IP, RPGRIP1L, SCLT1, TCTN1, TCTN2, TCTN3, TMEM216, TMEM67, TTBK2.
CEP162 is functionally linked, without direction, to [same complex] ACTR1A, AKAP9, ALMS1, CCP110, CDK1, CDK5RAP2, CEP131, CEP135, CEP152, CEP192, CEP250, CEP290, CEP41, CEP43, CEP57, CEP63, CEP70, CEP72, CEP76, CEP78, CEP97, CETN2, CKAP5, CLASP1, CNTRL, CPAP, CSNK1D, CSNK1E, DCTN1, DCTN2, DCTN3, DYNC1H1, DYNC1I2, DYNLL1, HAUS1, HAUS2, HAUS3, HAUS4, HAUS5, HAUS6, HAUS7, HAUS8, HSP90AA1, IQCB1, KIF24, MAPRE1, NDE1, NEDD1, NEK2, NINL, ODF2, OFD1, PAFAH1B1, PCM1, PCNT, PLK1, PLK4, PPP2R1A, PRKACA, PRKAR2B, SDCCAG8, SFI1, SSNA1, TUBA1A, TUBA4A, TUBB, TUBB4A, TUBB4B, TUBG1, YWHAE, YWHAG.